TUBG2 (tubulin, gamma 2)
Signalling relations curated in SPIKE. Organism: Homo sapiens.

- Member of: Tubulin gamma (family)
- Interacts with: TUBGCP3 (IP) [PMID 16189514]